molybdenum chloride
Mus musculus, Comparative Toxicogenomics Database, MeSH C085192

Molybdenum chloride results in increased secretion of protein:
- Cd80, Il1b, Il6, Tnf (PMID 19844976)
